Organism: Escherichia coli K-12 MG1655
Source: EcoCyc 27.1

Steps:
1. TorS-phospho-L-aspartate-723 <=> TorS-N-phospho-L-histidine-850 (location: inner membrane (sensu Gram-negative Bacteria))
   no enzyme is linked to this step in the database
2. ATP [cytosol] + sensor histidine kinase TorS [inner membrane (sensu Gram-negative Bacteria)] => ADP [cytosol] + TorS-N-phospho-L-histidine-443 [inner membrane (sensu Gram-negative Bacteria)] (EC 2.7.13.3)
   no enzyme is linked to this step in the database
3. TorS-N-phospho-L-histidine-443 => TorS-phospho-L-aspartate-723 (location: inner membrane (sensu Gram-negative Bacteria))
   no enzyme is linked to this step in the database
4. DNA-binding transcriptional dual regulator TorR [cytosol] + TorS-N-phospho-L-histidine-850 [inner membrane (sensu Gram-negative Bacteria)] <=> sensor histidine kinase TorS [inner membrane (sensu Gram-negative Bacteria)] + DNA-binding transcriptional dual regulator TorR-phosphorylated [cytosol]
   no enzyme is linked to this step in the database

Genes (2): torR, torS

Pathway name: TorTSR Signal Transduction System, TMAO dependent

Identifier: PWY0-1506
Pathway class: Signal transduction pathways
Evidence: experimental
References: PMID 29947971, 35181503, 35994658, 8809780, 15522865, 9135110, 2040436

Summary:
In the absence of oxygen E.coli K-12 is able to generate energy using a variety of different substances as terminal electron acceptors (reviewed in [PMID 9230919]). One such substance is trimethylamine N-oxide (TMAO) which, under anaerobic conditions, is reduced to TMA by a periplasmic molybdoprotein TMAO reductase, encoded by torA. TorTSR is the signal transduction system that controls the cells ability to use TMAO as an alternate electron acceptor. TorT is a periplasmic TMAO binding protein which interacts with TorS - a membrane associated histidine kinase [PMID 8576063, 17040909]. In response to TMAO, TorS autophosphorylates and subsequently transfers a phosphate to its cognate response regulator, the DNA binding transcription dual regulator TorR, via a fourstep phosphorelay [PMID 8576063, 9135110]. Phosphorylated TorR (TorR-P) induces expression of the torCAD operon encoding the TMAO respiratory system and modulates expression of a number of other transcription units related to alkaline stress defence, possibly to counteract the increasing pH resulting from TMA production [PMID 8083154, 12657056]. In the absence of TMAO, TorS dephosphorlyates TorR-P and torCAD is not transcribed [PMID 11274133] 

Although not shown in the above diagram TorT-TorS complexes are likely the physiologically relevant form of signaling complex whether TMAO is present or not [PMID 22483119].

In the presence of oxygen, IscR mediated repression of torT and torS results in cell-to-cell variability in torCAD expression which permits cells to respond rapidly to a loss of oxygen in environments that may contain both TMAO and oxygen [PMID 25825431, 29502970].
